C1qa (MGI:MGI:88223)
GO-CAM causal activity model. Organism: Mus musculus.

Annotated activities:
- C1qa acts causally upstream of or within complement activation, classical pathway [mutant phenotype: PMID 11901193]